YPL088W (SGD:S000006009)
Organism: Saccharomyces cerevisiae S288C
Type: Gene Ontology causal activity model

Annotated activities:
- YPL088W has aryl-alcohol dehydrogenase (NADP+) activity [sequence similarity: PMID 10572264]
- YPL088W acts in aldehyde metabolic process [sequence similarity: PMID 10572264]